Organism: Homo sapiens

Receptors in cell-cell communication lists:
- GIPR (Gastric inhibitory polypeptide receptor): listed by Baccin 2019 (via LIANA), CellCall (via LIANA), CellChatDB (via LIANA), CellChatDB v2, CellPhoneDB v5, CellTalkDB, Cellinker (via LIANA), ConnectomeDB2025, EMBRACE (via LIANA), Guide to Pharmacology (via LIANA), HPMR (via LIANA), LIANA consensus, LRdb, NicheNet v1, NicheNet v2, OmniPath ligrecextra, Pavlicev 2017, Qiao 2014, Ramilowski 2015, connectomeDB2020, iTALK; GIPR signalling; secreted signaling; KEGG: hsa04080; Signaling by Gastrin; ligand-receptor; secreted ligand; literature supported; stimulation; PMID 15655705, 15655707, 7589426, 8795084, 12627975, 17715056, 26572091, 34254582, 35333651, 35065096
- DPP4 (Dipeptidyl peptidase 4): listed by Baccin 2019 (via LIANA), CellPhoneDB (via LIANA), CellTalkDB, Cellinker (via LIANA), EMBRACE (via LIANA), LIANA consensus, LRdb, NicheNet v2, OmniPath ligrecextra, Ramilowski 2015, connectomeDB2020, iTALK; secreted ligand; literature supported; PMID 15655705
- INSR (Insulin receptor): listed by CellTalkDB, EMBRACE (via LIANA), LIANA consensus, LRdb, OmniPath ligrecextra, Ramilowski 2015, iTALK; putative; PMID 32196115
- ADCYAP1R1 (Pituitary adenylate cyclase-activating polypeptide type I receptor): listed by CellCall (via LIANA), CellTalkDB, LIANA consensus, LRdb, NicheNet v1, OmniPath ligrecextra; predicted; stimulation; PMID 32196115
- TSHR (Thyrotropin receptor): listed by CellCall (via LIANA), CellTalkDB, LIANA consensus, LRdb, NicheNet v1, OmniPath ligrecextra; predicted; PMID 32196115
- ADRB2 (Beta-2 adrenergic receptor): listed by CellTalkDB, LIANA consensus, LRdb, NicheNet v1, OmniPath ligrecextra; predicted; PMID 32196115
- ADRB3 (Beta-3 adrenergic receptor): listed by CellTalkDB, LIANA consensus, LRdb, NicheNet v1, OmniPath ligrecextra; predicted; PMID 32196115
- GPR20 (G protein-coupled receptor 20): listed by CellTalkDB, LIANA consensus, LRdb, NicheNet v1, OmniPath ligrecextra; predicted; PMID 32196115
- GPR84 (G protein-coupled receptor 84): listed by CellTalkDB, LIANA consensus, LRdb, NicheNet v1, OmniPath ligrecextra; predicted; PMID 32196115
- PTH1R (Parathyroid hormone/parathyroid hormone-related peptide receptor): listed by CellTalkDB, LIANA consensus, LRdb, NicheNet v1, OmniPath ligrecextra; predicted; PMID 32196115
- RAMP2 (Receptor activity-modifying protein 2): listed by CellTalkDB, LIANA consensus, LRdb, NicheNet v1, OmniPath ligrecextra; predicted; PMID 32196115
- RAMP3 (Receptor activity-modifying protein 3): listed by CellTalkDB, LIANA consensus, LRdb, NicheNet v1, OmniPath ligrecextra; predicted; PMID 32196115
- VIPR1 (Vasoactive intestinal polypeptide receptor 1): listed by CellTalkDB, LIANA consensus, LRdb, NicheNet v1, OmniPath ligrecextra; predicted; PMID 32196115
- FAP (Prolyl endopeptidase FAP): listed by Cellinker (via LIANA), LIANA consensus
- ADGRB2 (Adhesion G protein-coupled receptor B2): listed by Pavlicev 2017
- ADORA2A (Adenosine receptor A2a): listed by NicheNet v1; predicted
- ADORA2B (Adenosine receptor A2b): listed by NicheNet v1; predicted
- ADRB1 (Beta-1 adrenergic receptor): listed by NicheNet v1; predicted
- AVPR2 (Vasopressin V2 receptor): listed by NicheNet v1; predicted
- CALCR (Calcitonin receptor): listed by NicheNet v1; predicted
- CALCRL (Calcitonin gene-related peptide type 1 receptor): listed by NicheNet v1; predicted
- CRHR1 (Corticotropin-releasing hormone receptor 1): listed by NicheNet v1; predicted
- CRHR2 (Corticotropin-releasing hormone receptor 2): listed by NicheNet v1; predicted
- DRD1 (Dopamine receptor D1): listed by NicheNet v1; predicted
- DRD5 (Dopamine receptor D5): listed by NicheNet v1; predicted
- FSHR (Follicle-stimulating hormone receptor): listed by NicheNet v1; predicted
- GCGR (Glucagon receptor): listed by NicheNet v1; predicted
- GHRHR (Growth hormone-releasing hormone receptor): listed by NicheNet v1; predicted
- GLP1R (Glucagon-like peptide 1 receptor): listed by NicheNet v1; predicted
- GLP2R (Glucagon-like peptide 2 receptor): listed by NicheNet v1; predicted
- GPBAR1 (G protein-coupled bile acid receptor 1): listed by NicheNet v1; predicted
- GPR15 (G protein-coupled receptor 15): listed by NicheNet v1; predicted
- GPR150 (Probable G protein-coupled receptor 150): listed by NicheNet v1; predicted
- GPR176 (G protein-coupled receptor 176): listed by NicheNet v1; predicted
- GPR25 (C-X-C chemokine receptor GPR25): listed by NicheNet v1; predicted
- GPR27 (Probable G protein-coupled receptor 27): listed by NicheNet v1; predicted
- GPR45 (Probable G protein-coupled receptor 45): listed by NicheNet v1; predicted
- GPR83 (G protein-coupled receptor 83): listed by NicheNet v1; predicted
- HRH2 (Histamine H2 receptor): listed by NicheNet v1; predicted
- HTR4 (5-hydroxytryptamine receptor 4): listed by NicheNet v1; predicted
- HTR6 (5-hydroxytryptamine receptor 6): listed by NicheNet v1; predicted
- HTR7 (5-hydroxytryptamine receptor 7): listed by NicheNet v1; predicted
- LHCGR (Lutropin-choriogonadotropic hormone receptor): listed by NicheNet v1; predicted
- MC1R (Melanocyte-stimulating hormone receptor): listed by NicheNet v1; predicted
- MC2R (Adrenocorticotropic hormone receptor): listed by NicheNet v1; predicted
- MC3R (Melanocortin receptor 3): listed by NicheNet v1; predicted
- MC4R (Melanocortin receptor 4): listed by NicheNet v1; predicted
- MC5R (Melanocortin receptor 5): listed by NicheNet v1; predicted
- NPSR1 (Neuropeptide S receptor): listed by NicheNet v1; predicted
- PTGDR (Prostaglandin D2 receptor): listed by NicheNet v1; predicted
- PTGER2 (Prostaglandin E2 receptor EP2 subtype): listed by NicheNet v1; predicted
- PTGER4 (Prostaglandin E2 receptor EP4 subtype): listed by NicheNet v1; predicted
- PTGIR (Prostacyclin receptor): listed by NicheNet v1; predicted
- PTH2R (Parathyroid hormone 2 receptor): listed by NicheNet v1; predicted
- RAMP1 (Receptor activity-modifying protein 1): listed by NicheNet v1; predicted
- RXFP1 (Relaxin receptor 1): listed by NicheNet v1; predicted
- RXFP2 (Relaxin receptor 2): listed by NicheNet v1; predicted
- SCTR (Secretin receptor): listed by NicheNet v1; predicted
- TAAR1 (Trace amine-associated receptor 1): listed by NicheNet v1; predicted
- VIPR2 (Vasoactive intestinal polypeptide receptor 2): listed by NicheNet v1; predicted

Ligand: GIP
Protein name: Gastric inhibitory polypeptide